Candidate Homo sapiens genes, from OCR of the figure and alias matching: SGCB, NT5C2

Caption: The NO–cGMP signalling pathway in the vasculature. The figure shows the generator cells, for example, vascular endothelial cells, the target cells, for example, vascular smooth muscle cells and biochemical processes involved in NO signalling in the vasculature. NO is produced through the conversion of the substrate l‐arginine to l‐citrulline by endothelial NO synthase (NOS3) in vascular endothelial cells. Subsequently, NO diffuses to neighbouring vascular smooth muscle cells where it activates soluble GC (sGC), which converts guanosine triphosphate (GTP) to cGMP. cGMP is a secondary messenger enacting cellular processes through the regulation of protein‐dependent kinases, for example, PKG, and cGMP‐gated ion channels. The cellular actions of cGMP can be prolonged by PDE type 5 inhibitors (PDE5Is), which prevent its degradation by PDE type 5 (PDE5), resulting in vasodilatory, antioxidative and anti‐proliferative effects in several organ systems and diseases. Icons with permission from © iStock.com/Alex Doubovitsky
Paper: Established and emerging therapeutic uses of PDE type 5 inhibitors in cardiovascular disease. Nikolaos Tzoumas, et al. Br J Pharmacol. 2020 Dec;177(24):5467-5488. PMC7707100, F2
Pathway figure: NO–cGMP signalling pathway in the vasculature
